Organism: Methanothermobacter thermautotrophicus (strain ATCC 29096 / DSM 1053 / JCM 10044 / NBRC 100330 / Delta H) (Methanobacterium thermoautotrophicum)

Member: Anhydromevalonate phosphate decarboxylase, gene MTH_1394, UniProt P41655, EC 4.1.1.126
  (2E)-3-methyl-5-phosphooxypent-2-enoate + H(+) => isopentenyl phosphate + CO2 [RHEA:78971]
  Cofactors: prenylated FMN, Mn(2+)
  Function: Catalyzes the conversion of trans-anhydromevalonate 5-phosphate (tAHMP) into isopentenyl phosphate (By similarity). Involved in the archaeal mevalonate (MVA) pathway, which provides fundamental precursors for isoprenoid biosynthesis, such as isopentenyl diphosphate (IPP) and dimethylallyl diphosphate (DMAPP) (By similarity).
  Evidence for the pathway: by similarity
Member: Phosphomevalonate dehydratase large subunit, gene MTH_1421, UniProt O27472, EC 4.2.1.182
  (R)-5-phosphomevalonate => (2E)-3-methyl-5-phosphooxypent-2-enoate + H2O [RHEA:78975]
  Cofactors: [4Fe-4S] cluster
  Function: Component of a hydro-lyase that catalyzes the dehydration of mevalonate 5-phosphate (MVA5P) to form trans-anhydromevalonate 5-phosphate (tAHMP) (By similarity). Involved in the archaeal mevalonate (MVA) pathway, which provides fundamental precursors for isoprenoid biosynthesis, such as isopentenyl diphosphate (IPP) and dimethylallyl diphosphate (DMAPP) (By similarity).
  Evidence for the pathway: by similarity
Member: Phosphomevalonate dehydratase small subunit, gene MTH_1530, UniProt O27573, EC 4.2.1.182
  (R)-5-phosphomevalonate => (2E)-3-methyl-5-phosphooxypent-2-enoate + H2O [RHEA:78975]
  Evidence for the pathway: by sequence model

Sub-pathway: isopentenyl diphosphate from (R)-mevalonate
Step 1 of 3: Mevalonate kinase, gene mvk (MTH_46), UniProt Q50559, EC 2.7.1.36
  (R)-mevalonate + ATP = (R)-5-phosphomevalonate + ADP + H(+) [RHEA:17065]
  Cofactors: Mg(2+)
  Location: Cytoplasm
  Evidence for the pathway: by sequence model

Pathway: isopentenyl diphosphate biosynthesis via mevalonate pathway (isoprenoid biosynthesis) in Methanothermobacter thermautotrophicus (strain ATCC 29096 / DSM 1053 / JCM 10044 / NBRC 100330 / Delta H) (Methanobacterium thermoautotrophicum).
